Relations of Homo sapiens SFPQ in PhosphoSitePlus, through Pathway Commons

SFPQ has its phosphorylation controlled by ALK [PMID 17537995]; GSK3B [PMID 17287340, 18212344, 18220336, 18669648, 19276368, 19413330 and 23 more]; MKNK1 [PMID 17965020, 18669648, 21406692, 23186163, 23312004, 23749302 and 3 more]; MKNK2 [PMID 17965020, 18669648, 21406692, 23186163, 23312004, 23749302 and 3 more]; SRC [PMID 18698806, 20090780, 23186163].